Cbr2: innate immunity interactions
Curated in InnateDB. Organism: Mus musculus.

Complex of 45 interactors (physical association; Oasl1 dna, Irf7 dna, Fgl2 dna, Ccl5 dna, Edil3 dna, Hist1h2bb dna, Il10 dna, Rsad2 dna, Ccrn4l dna, Mx1 dna, Cd72 dna, Ifih1 dna, Cmpk2 dna, Zfp583 dna, Cbr2 dna, Oas3 dna, Mx2 dna, Gpr85 dna, Ifi27l2a dna, Bank1 dna, Olfr1230 dna, Oasl2 dna, Il27 dna, Stard6 dna, Ddx60 dna, Ddhd1 dna, Nusap1 dna, Nt5c3 dna, Rtp4 dna, Mrto4 dna, Cenpw dna, Htr2a dna, Siglec1 dna, Fbxo39 dna, Rad51 dna, Usp18 dna, Cdkn2c dna, Rdh14 dna, Plk1 dna, Ddx58 dna, Gm5129 dna, Dhx58 dna). chromatin immunoprecipitation assay, macrophage, bone marrow, PMID 22982991